Pathway: AMP biosynthesis via de novo pathway
Organism: Bartonella quintana (strain Toulouse) (Rochalimaea quintana)

Class: Purine metabolism

Sub-pathway: AMP from IMP
Step 1 of 2: Adenylosuccinate synthetase, gene purA (BQ02800), UniProt Q6G1A4, EC 6.3.4.4
  IMP + L-aspartate + GTP = N(6)-(1,2-dicarboxyethyl)-AMP + GDP + phosphate + 2 H(+) [RHEA:15753]
  Cofactors: Mg(2+)
  Location: Cytoplasm
  Function: Plays an important role in the de novo pathway of purine nucleotide biosynthesis. Catalyzes the first committed step in the biosynthesis of AMP from IMP.
  Evidence for the pathway: by sequence model
